Pathway figure: Schematic overview of the fordin-mediated signaling pathway
Paper: Fordin: A novel type I ribosome inactivating protein from Vernicia fordii modulates multiple signaling cascades leading to anti-invasive and pro-apoptotic effects in cancer cells in vitro. Weili Lu, et al. Int J Oncol. 2018 Sep;53(3):1027-1042. PMC6065405, F11
Automatic matches of the figure's words to Homo sapiens gene names (unchecked): NFKB1, MMP9, CHUK, BAX, IKBKB

Caption: Schematic overview of the fordin-mediated signaling pathway. Based on the published literature and findings from the previous study, a fordin-mediated signaling cascade was predicted for the pro-apoptotic and antimetastatic effects in cancer cells. NF-κB, nuclear factor-κB; IκB, inhibitor of NF-κB kinase; IKK, IκB kinase; p-, phosphorylated; Bax, B-cell lymphoma-2-associated X protein; Bfl-1, B-cell lymphoma-2-related protein A1; MMP, matrix metalloproteinase.
